Pathophysiologic roles of IL-17 signaling in cardiac fibrosis
The role of IL-17 family cytokines in cardiac fibrosis. Liqing Huang, et al. Front Cardiovasc Med. 2024;11(NA). PMC11534612, F1

Pathophysiologic roles of IL-17 signaling in cardiac fibrosis. The IL-17 family cytokines include IL-17A, IL-17B, IL-17C, IL-17D, IL-17E, and IL-17F. The IL-17A/IL-17F mediated signaling pathway has been extensively studied. After IL-17A/IL-17F binds to the IL17RA/RC receptor complex, the receptor complex recruits the signal transduction adaptor protein Act1 through its SEFIR domain.Act1 serves as the crucial molecule for all known downstream signaling pathways of IL-17A. Act1 rapidly recruits and ubiquitinates TRAF6, activating various downstream pathways, including: the TRAF6/TAK1/NF-κB pathway, TRAF6/MAPK/AP-1 pathway, and Act1/TRAF6/CREB pathway, which induce transcription of IL-17A target genes. Furthermore, Act1 promotes mRNA stabilization post-transcription by recruiting TRAF2 and TRAF5. Ultimately, IL-17 induces the expression of pro-inflammatory and pro-fibrosis molecules and stimulate activation, proliferation, migration, and secretion of myocardial fibroblasts, thereby aggravating cardial fibrosis. Adapted with permission from “Cell Types”, by BioRender.com (2024), licensed under Academic License. Created in BioRender. T4, V. (2022)

Automatic matches of the figure's words to Homo sapiens gene names (unchecked): IL17RC, IL17RB, IL17RE, TRAF2, TRAF5, TRAF6, CDX2, IL6, CXCL1, CXCL8, CXCL10, CXCL5
